# AT1G06990, GDSL esterase/lipase (Arabidopsis thaliana)

Lipid-related gene in the LIPID MAPS Proteome Database (LMP010250). Gene ID 837209. UniProt Q9LMJ3.

Synonyms: F10K1.29; F10K1_29
Alternate names: GDSL esterase/lipase
EC Number: 3.1.1.-
Similarity: Belongs to the 'GDSL' lipolytic enzyme family. {ECO:0000305}.
Subcellular Location: Secreted {ECO:0000305}.
BioCyc pathways: triacylglycerol degradation
GO function: hydrolase activity, acting on ester bonds (IEA)
GO process: lipid catabolic process (IEA)
GO component: extracellular region (IEA)
Domains: Lipase, GDSL